MNXR133576: phosphoinositide 5-phosphatase

Reaction: 1,2-Dibutanoyl-sn-glycero-3-phospho-(1'-inositol 4',5'-bisphosphate) + H2O = 1,2-Dibutanoyl-sn-glycero-3-phospho-(1'-inositol 4'-phosphate) + phosphate
Not balanced or not checked.
Compounds:
- 1,2-Dibutanoyl-sn-glycero-3-phospho-(1'-inositol 4',5'-bisphosphate) (MNXM165413; sabiorkM:22967)
- H2O (WATER; mnx:WATER), H2O, charge 0, SMILES [H]O[H]
- 1,2-Dibutanoyl-sn-glycero-3-phospho-(1'-inositol 4'-phosphate) (MNXM165414; sabiorkM:22968)
- phosphate (MNXM9; chebi:43474), HO4P, charge -2, SMILES [H]OP(=O)([O-])[O-]
EC numbers: 3.1.3.36 (phosphoinositide 5-phosphatase)

The same reaction in each source database:
- SABIO-RK 7954: H2O + 1,2-Dibutanoyl-sn-glycero-3-phospho-(1'-inositol 4',5'-bisphosphate) = Phosphate + 1,2-Dibutanoyl-sn-glycero-3-phospho-(1'-inositol 4'-phosphate)
